Class: protein

Members:
TEA domain transcription factor 1: TEAD1 (TEA domain transcription factor 1)
TEA domain transcription factor 2: TEAD2 (TEA domain transcription factor 2)
TEA domain transcription factor 3: TEAD3 (TEA domain transcription factor 3)
TEA domain transcription factor 4: TEAD4 (TEA domain transcription factor 4)

Target family: TEAD (transcriptional enhanced associate domain) transcription factors